Acid phosphatase PHO11 (PHO11, YAR071W, UniProt P35842); also called P56

Organism: Saccharomyces cerevisiae S288C
EC: 3.1.3.2
Location: Cytoplasmic
General function: Involved in acid phosphatase activity
Specific function: A phosphate monoester + H(2)O = an alcohol + phosphate

Pathways:
Riboflavin metabolism (PW002443); Vitamin B1/Thiamine metabolism (PW002486); Riboflavin metabolism (ec00740)

Reactions:
Thiamine monophosphate + water => Thiamine + phosphate

Metabolites:
Flavin Mononucleotide; Thiamine monophosphate; Thiamine; Riboflavin; water; phosphate

Gene Ontology:
Function: phosphoric ester hydrolase activity; phosphatase activity; acid phosphatase activity; catalytic activity; hydrolase activity; hydrolase activity, acting on ester bonds

References:
PMID 7731988, PMID 14562106